Organism: Teredinibacter turnerae (strain ATCC 39867 / T7901)

Sub-pathway: malonyl-CoA from acetyl-CoA
Step 1 of 1: Acetyl-coenzyme A carboxylase carboxyl transferase subunit alpha, gene accA (TERTU_1077), UniProt C5BR01, EC 2.1.3.15
  N(6)-carboxybiotinyl-L-lysyl-[protein] + acetyl-CoA = N(6)-biotinyl-L-lysyl-[protein] + malonyl-CoA [RHEA:54728]
  Location: Cytoplasm
  Evidence for the pathway: by sequence model

Pathway: malonyl-CoA biosynthesis (lipid metabolism) in Teredinibacter turnerae (strain ATCC 39867 / T7901).
